MNXR120122: glucuronosyl-disulfoglucosamine glucuronidase

Reaction: 4-deoxy-beta-L-erythro-hex-4-enopyranuronosyl-(1,4)-D-N-sulfoglucosamine 6-O-sulfate (MNXM147827) + 2 H(+) (MNXM1) + H2O (WATER) = N,6-O-Disulfo-D-glucosamine (MNXM162690) + 4-deoxy-L-threo-hex-4-enopyranuronate (MNXM729034)
Mass and charge balanced.
Compounds:
- 4-deoxy-beta-L-erythro-hex-4-enopyranuronosyl-(1,4)-D-N-sulfoglucosamine 6-O-sulfate (MNXM147827; metacycM:CPD-17714), C12H16NO16S2, charge -3, SMILES O=C([O-])C1=C[C@H](O)[C@@H](O)[C@H](O[C@H]2[C@H](O)[C@@H](NS(=O)(=O)[O-])[C@@H](O)O[C@@H]2COS(=O)(=O)[O-])O1
- H(+) (MNXM1; mnx:PROTON), H, charge 1, SMILES [H+]
- H2O (WATER; mnx:WATER), H2O, charge 0, SMILES [H]O[H]
- N,6-O-Disulfo-D-glucosamine (MNXM162690; keggC:C03789), C6H13NO11S2, charge 0, SMILES O=S(=O)(O)N[C@H]1C(O)O[C@H](COS(=O)(=O)O)[C@@H](O)[C@@H]1O
- 4-deoxy-L-threo-hex-4-enopyranuronate (MNXM729034; chebi:195277), C6H7O6, charge -1, SMILES O=C([O-])C1=C[C@H](O)[C@@H](O)C(O)O1
EC numbers: 3.2.1.56 (glucuronosyl-disulfoglucosamine glucuronidase)

The same reaction in each source database:
- MetaCyc RXN-16484: 4-deoxy-beta-L-erythro-hex-4-enopyranuronosyl-(1,4)-D-N-sulfoglucosamine 6-O-sulfate + H2O => 4-deoxy-L-threo-hex-4-enopyranuronate + N,6-O-disulfo-D-glucosamine
- ModelSEED rxn44869: H2O + 4-deoxy-beta-L-erythro-hex-4-enopyranuronosyl-(1,4)-D-N-sulfoglucosamine 6-O-sulfate = 5-Dehydro-4-deoxy-D-glucuronate + N6-O-disulfo-D-glucosamine
